One subsystem of OptFlux repository model iJK849, a genome-scale metabolic model of an organism that the file does not name: 1 reaction.

1. pyruvate-phosphate dikinase
   ATP C10H12N5O13P3 + pyr + Phosphate ⇌ AMP C10H12N5O7P + pep + Diphosphate + 2 H+  (compartment p)

Subsystem: CAM, gluconeogenesis